Ligand: d(CH2)5[D-Tyr(Et)2,Val4,Tyr-NH29]AVP
Type: peptide

Targets:
V1A receptor [AVPR1A] (antagonist; pKi 9.1; human; PMID 10866830)
V2 receptor [AVPR2] (antagonist; pKi 9.1; human; PMID 10866830)